MNXR178758: TRANS-RXNAVI-26433.ce.brachyexp.CPD-8066_CPD-8066

Reaction: ajugose [side 1] = ajugose [side 2]
Mass and charge balanced. Transport between compartments.
Compounds:
- ajugose (MNXM10611; chebi:28554), C36H62O31, charge 0, SMILES OC[C@H]1O[C@H](OC[C@H]2O[C@H](OC[C@H]3O[C@H](OC[C@H]4O[C@H](OC[C@H]5O[C@H](O[C@]6(CO)O[C@H](CO)[C@@H](O)[C@@H]6O)[C@H](O)[C@@H](O)[C@@H]5O)[C@H](O)[C@@H](O)[C@H]4O)[C@H](O)[C@@H](O)[C@H]3O)[C@H](O)[C@@H](O)[C@H]2O)[C@H](O)[C@@H](O)[C@H]1O

The same reaction in each source database:
- ModelSEED rxn29426 (TRANS-RXNAVI-26433.ce.brachyexp.CPD-8066_CPD-8066): Ajugose [outside] = Ajugose [inside]
